sulfide-dependent adenosine diphosphate thiazole synthase
KEGG ortholog K22699
Symbol: thi4
EC: 2.4.2.59

Reactions catalysed:
  NAD+ + Glycine + Hydrogen sulfide <=> Nicotinamide + ADP-5-ethyl-4-methylthiazole-2-carboxylate + 3 H2O (R12026)

Pathways:
  Thiamine metabolism (map00730)
  Metabolic pathways (map01100)
  Biosynthesis of cofactors (map01240)

Modules:
  Thiamine biosynthesis, archaea, AIR (+ NAD+) => TMP/TPP (M00896)

Functional classification:
  Enzymes > 2. Transferases > 2.4  Glycosyltransferases > 2.4.2  Pentosyltransferases > 2.4.2.59  sulfide-dependent adenosine diphosphate thiazole synthase

Cross-references:
  COG: COG1635

References:
  Eser BE et al. From Suicide Enzyme to Catalyst: The Iron-Dependent Sulfide Transfer in Methanococcus jannaschii Thiamin Thiazole Biosynthesis. J Am Chem Soc 138:3639-42 (2016) doi:10.1021/jacs.6b00445
  Hwang S et al. Conserved active site cysteine residue of archaeal THI4 homolog is essential for thiamine biosynthesis in Haloferax volcanii. BMC Microbiol 14:260 (2014) doi:10.1186/s12866-014-0260-0
